Pathway: UDP-N-acetyl-alpha-D-glucosamine biosynthesis
Organism: Nitratidesulfovibrio vulgaris (strain ATCC 29579 / DSM 644 / CCUG 34227 / NCIMB 8303 / VKM B-1760 / Hildenborough) (Desulfovibrio vulgaris)

Class: Nucleotide-sugar biosynthesis

Sub-pathway: N-acetyl-alpha-D-glucosamine 1-phosphate from alpha-D-glucosamine 6-phosphate (route II)
Step 2 of 2: Bifunctional protein GlmU, gene glmU (DVU_2668), UniProt Q728D5, EC 2.7.7.23, 2.3.1.157
  alpha-D-glucosamine 1-phosphate + acetyl-CoA = N-acetyl-alpha-D-glucosamine 1-phosphate + CoA + H(+) [RHEA:13725]
  N-acetyl-alpha-D-glucosamine 1-phosphate + UTP + H(+) = UDP-N-acetyl-alpha-D-glucosamine + diphosphate [RHEA:13509]
  Cofactors: Mg(2+)
  Location: Cytoplasm
  Evidence for the pathway: by sequence model

Sub-pathway: UDP-N-acetyl-alpha-D-glucosamine from N-acetyl-alpha-D-glucosamine 1-phosphate
Step 1 of 1: Bifunctional protein GlmU, gene glmU (DVU_2668), UniProt Q728D5, EC 2.7.7.23, 2.3.1.157
  alpha-D-glucosamine 1-phosphate + acetyl-CoA = N-acetyl-alpha-D-glucosamine 1-phosphate + CoA + H(+) [RHEA:13725]
  N-acetyl-alpha-D-glucosamine 1-phosphate + UTP + H(+) = UDP-N-acetyl-alpha-D-glucosamine + diphosphate [RHEA:13509]
  Cofactors: Mg(2+)
  Location: Cytoplasm
  Function: Catalyzes the last two sequential reactions in the de novo biosynthetic pathway for UDP-N-acetylglucosamine (UDP-GlcNAc). The C-terminal domain catalyzes the transfer of acetyl group from acetyl coenzyme A to glucosamine-1-phosphate (GlcN-1-P) to produce N-acetylglucosamine-1-phosphate (GlcNAc-1-P), which is converted into UDP-GlcNAc by the transfer of uridine 5-monophosphate (from uridine 5-triphosphate), a reaction catalyzed by the N-terminal domain.
  Evidence for the pathway: by sequence model
